Regulon: TPP regulon
Species: Saccharophagus degradans 2-40
Database: RegPrecise 3
Biological process: Thiamine biosynthesis
Effector: Thiamine pyrophosphate
Regulator family: RF00059
Regulog: TPP - Oceanospirillales/Alteromonadales
Regulator type: RNA regulatory element
Size: 9 genes in 3 operons
Method: comparative genomics reconstruction; positions are relative to the first gene's start codon

Regulated operons:
Operon omp_thi-HCH_01843-pnuT-thiK
  Element: GCGCTCCTTAGGGGA... at -182 (score 67.2)
  omp_thi (Sde_3405): Predicted thiamin-specific outer membrane transporter, TonB-dependent
  HCH_01843 (Sde_3406): hypothetical protein
  pnuT (Sde_3407): Predicted thiamin transporter PnuT
  thiK (Sde_3408): Predicted thiamine kinase, aminoglycoside phosphotransferase family
Operon thiD-thiC
  Element: CATTCTTGTCGGGGT... at -207 (score 64.2)
  thiD (Sde_0368): Phosphomethylpyrimidine kinase (EC 2.7.4.7)
  thiC (Sde_0369): Thiamin biosynthesis protein ThiC
Operon thiO-thiS-thiG
  Element: GCTCACTTTGTCGGG... at -92 (score 62.6)
  thiO (Sde_1456): Glycine oxidase ThiO (EC 1.4.3.19)
  thiS (Sde_1455): Sulfur carrier protein ThiS
  thiG (Sde_1454): Thiazole biosynthesis protein ThiG
